MNXR162141: Phospholipase D (14:0/16:1(9Z)) (phosphatidylcholine)

Reaction: 1-tetradecanoyl-2-9-hexadecenoyl-sn-glycerol-3-phosphate + choline = Phosphatidylcholine(14:0/16:1(9Z)) + H2O
Not balanced or not checked.
Compounds:
- 1-tetradecanoyl-2-9-hexadecenoyl-sn-glycerol-3-phosphate (MNXM1093515; biggM:pa1401619Z)
- choline (MNXM90; chebi:15354), C5H14NO, charge 1, SMILES C[N+](C)(C)CCO
- Phosphatidylcholine(14:0/16:1(9Z)) (MNXM1093704; biggM:pc1401619Z)
- H2O (WATER; mnx:WATER), H2O, charge 0, SMILES [H]O[H]

The same reaction in each source database:
- BiGG PLDPC_MYRS_HDE_c (Phospholipase D (14:0/16:1(9Z)) (phosphatidylcholine)): Choline C5H14NO + H+ + 1-tetradecanoyl-2-9-hexadecenoyl-sn-glycerol-3-phosphate = H2O H2O + Phosphatidylcholine(14:0/16:1(9Z))
